Pathway figure: Four major pathways of glucose metabolism underlying glucotoxicity
Paper: Hexosamine pathway but not interstitial changes mediates glucotoxicity in pancreatic β-cells as assessed by cytosolic Ca2+ response to glucose. Kazuhiro Yanagida, et al. Aging (Albany NY). 2014 Mar;6(3):207-214. PMC4012937, Figure 1
Candidate Homo sapiens genes, from OCR of the figure and alias matching: PRKCG, PRKCE, PRKCZ, PRKCI, PRKCB, PRKCH, PRKCD, PRKCA, PRKCQ, PRKD3, GFPT1

Caption: Four major pathways of glucose metabolism underlying glucotoxicity. Azaserine inhibits GFAT. GFAT; glutamine: fructose-6-phosphate amidotransferase, DHAP: dihydroxyacetone phosphate, DAG: diacylglycerol, AGE: advanced glycation product.
